Text mining of the figure suggests these Homo sapiens genes: ACY1, GAPDH, CIT

Caption: Xu-5-P is the signal for the coordinated control of lipogenesis. Feeding carbohydrate causes levels of liver glucose, Glc-6-P, and Fru-6-P to rise. Elevation of [Fru-6-P] leads to elevation of [Xu-5-P] in reactions catalyzed by the near-equilibrium isomerases of the nonoxidative portion of the hexose monophosphate pathway. The elevation of [Xu-5-P] is the coordinating signal that both acutely activates PFK in glycolysis and promotes the action of the transcription factor ChREBP to increase transcription of the genes for the enzymes of lipogenesis, the hexose monophosphate shunt, and glycolysis, all of which are required for the de novo synthesis of fat. The figure depicts the increase in enzyme transcription caused by the carbohydrate response element binding protein, ChREBP, in green dashed lines. Stimulation of the Fru-2,6-kinase reaction by protein phosphatase 2A (PP2A) and its stimulation by Xu-5-P are by indicated green dotted lines. Metabolic reactions are indicated by solid black lines. Those reactions that are reversible in vivo are indicated with double arrows, and those catalyzing unidirectional reactions have only a single arrowhead. [ATP]/[ADP][Pi] represents the free cytosolic phosphorylation potential catalyzed by the combined glyceraldehyde-3-phosphate dehydrogenase (GAPDH) and 3-phosphoglycerate kinase reactions, and [AMP] represents the free cytosolic value catalyzed by the myokinase reaction. The names and EC numbers of the enzymes in green are given in the text. Inhibitions by AMP-stimulated protein kinase and cAMP-stimulated protein kinase are indicted by red dotted lines.
Paper: A humble hexose monophosphate pathway metabolite regulates short- and long-term control of lipogenesis. Richard L. Veech. Proc Natl Acad Sci U S A. 2003 May 13;100(10):5578-5580. PMC156240, F1
Pathway figure: Xu-5-P is the signal for the coordinated control of lipogenesis
